Hypoxanthine phosphoribosyltransferase (hpt, b0125, UniProt P0A9M2); also called HPRT

Organism: Escherichia coli K-12 MG1655
EC: 2.4.2.8
Location: Cytoplasm
General function: Involved in hypoxanthine phosphoribosyltransferase activity
Specific function: This enzyme acts exclusively on hypoxanthine; it does not act on guanine

Reactions
6-Mercaptopurine + Phosphoribosyl pyrophosphate <=> 6-Thioinosine-5'-monophosphate + Pyrophosphate
6-Methylmercaptopurine + Phosphoribosyl pyrophosphate <=> 6-Methylthiopurine 5'-monophosphate ribonucleotide + Pyrophosphate
Thioguanine + Phosphoribosyl pyrophosphate <=> 6-Thioguanosine monophosphate + Pyrophosphate

Metabolites
Adenine; Adenosine monophosphate; Guanine; Guanosine monophosphate; Hypoxanthine; Inosinic acid; Phosphoribosyl pyrophosphate; Pyrophosphate; Xanthine; Xanthylic acid

Gene Ontology
Component: cell part; cytoplasm; intracellular part
Function: catalytic activity; hypoxanthine phosphoribosyltransferase activity; transferase activity; transferase activity, transferring glycosyl groups; transferase activity, transferring pentosyl groups
Process: biosynthetic process; cellular biosynthetic process; cellular nitrogen compound metabolic process; heterocycle biosynthetic process; metabolic process; nitrogen compound metabolic process; nucleobase, nucleoside and nucleotide metabolic process; nucleobase, nucleoside, nucleotide and nucleic acid metabolic process; nucleoside metabolic process; purine ribonucleoside salvage; purine salvage

References
PMID 9278503, PMID 8202364, PMID 12070315, PMID 16738553